Ortholog: soraphen polyketide synthase B
KEGG ortholog K16402
Symbol: sorB

## Pathways
* Type I polyketide structures (map01052)

## Functional classification
* KEGG Orthology (KO) > Brite Hierarchies > Protein families: metabolism > Polyketide biosynthesis proteins
* Polyketide biosynthesis proteins > Polyketide synthase (PKS) > Modular type I PKS > cis-AT PKS > Soraphen PKS

## References
* Ligon J et al. Characterization of the biosynthetic gene cluster for the antifungal polyketide soraphen A from Sorangium cellulosum So ce26. Gene 285:257-67 (2002) PMID:12039053
